MNXR194410: reaction in the MetaNetX namespace

Reaction: chrodrimanin E (MNXM1119468) + 2-oxoglutarate (MNXM1368744) + O2 (MNXM735438) = chrodrimanin A (MNXM1119469) + CO2 (MNXM13) + succinate (MNXM25)
Mass and charge balanced.

The same reaction in each source database:
- Rhea 65320: chrodrimanin E + 2-oxoglutarate + O2 = chrodrimanin A + succinate + CO2
